PHF5A (Homo sapiens): relations recorded in PhosphoSitePlus

PHF5A has its phosphorylation controlled by ABL1 [PMID 18180459, 36759599].